Reaction: UDP-N-acetyl-D-glucosamine + N-Acetylmuramoyl-(N-epsilon-dansylpentapeptide)-pyrophosphoryl (R,S)-alpha-dihydroheptaprenol <-> UDP + N-Acetylmuramoyl-(N-acetylglucosamine)-(N-epsilon-dansylpentapeptide)-pyrophosphoryl (R,S)-alpha-dihydroheptaprenol (SABIO-RK)

Escherichia coli: undecaprenyldiphospho-muramoylpentapeptide beta-N-acetylglucosaminyltransferase (EC 2.4.1.227), murG (P17443). Source: Role of the amino acid invariants in the active site of MurG as evaluated by site-directed mutagenesis (PMID 17692452).
  UDP-N-acetyl-D-glucosamine + N-Acetylmuramoyl-(N-epsilon-dansylpentapeptide)-pyrophosphoryl (R,S)-alpha-dihydroheptaprenol => N-Acetylmuramoyl-(N-acetylglucosamine)-(N-epsilon-dansylpentapeptide)-pyrophosphoryl (R,S)-alpha-dihydroheptaprenol + UDP; rate law Michaelis-Menten; recombinant; pH 7.5, 37 °C; concentration(UDP-N-acetyl-D-glucosamine) 1e-05 to 0.00012 M, concentration(N-Acetylmuramoyl-(N-epsilon-dansylpentapeptide)-pyrophosphoryl (R,S)-alpha-dihydroheptaprenol) 2e-05 M, kcat/Km(UDP-N-acetyl-D-glucosamine) 2.65e+04 ± 1.133e+04 M^-1 s^-1, Km(UDP-N-acetyl-D-glucosamine) 2.7e-05 ± 1.1e-05 M, kcat 0.7167 ± 0.1 s^-1
  UDP-N-acetyl-D-glucosamine + N-Acetylmuramoyl-(N-epsilon-dansylpentapeptide)-pyrophosphoryl (R,S)-alpha-dihydroheptaprenol => N-Acetylmuramoyl-(N-acetylglucosamine)-(N-epsilon-dansylpentapeptide)-pyrophosphoryl (R,S)-alpha-dihydroheptaprenol + UDP
  N-Acetylmuramoyl-(N-epsilon-dansylpentapeptide)-pyrophosphoryl (R,S)-alpha-dihydroheptaprenol + UDP-N-acetyl-D-glucosamine => N-Acetylmuramoyl-(N-acetylglucosamine)-(N-epsilon-dansylpentapeptide)-pyrophosphoryl (R,S)-alpha-dihydroheptaprenol + UDP
  N-Acetylmuramoyl-(N-epsilon-dansylpentapeptide)-pyrophosphoryl (R,S)-alpha-dihydroheptaprenol + UDP-N-acetyl-D-glucosamine => UDP + N-Acetylmuramoyl-(N-acetylglucosamine)-(N-epsilon-dansylpentapeptide)-pyrophosphoryl (R,S)-alpha-dihydroheptaprenol
  UDP-N-acetyl-D-glucosamine + N-Acetylmuramoyl-(N-epsilon-dansylpentapeptide)-pyrophosphoryl (R,S)-alpha-dihydroheptaprenol => UDP + N-Acetylmuramoyl-(N-acetylglucosamine)-(N-epsilon-dansylpentapeptide)-pyrophosphoryl (R,S)-alpha-dihydroheptaprenol
  UDP-N-acetyl-D-glucosamine + N-Acetylmuramoyl-(N-epsilon-dansylpentapeptide)-pyrophosphoryl (R,S)-alpha-dihydroheptaprenol => N-Acetylmuramoyl-(N-acetylglucosamine)-(N-epsilon-dansylpentapeptide)-pyrophosphoryl (R,S)-alpha-dihydroheptaprenol + UDP; rate law Michaelis-Menten; recombinant; pH 7.5, 37 °C; concentration(UDP-N-acetyl-D-glucosamine) 2.5e-05 M, Km(N-Acetylmuramoyl-(N-epsilon-dansylpentapeptide)-pyrophosphoryl (R,S)-alpha-dihydroheptaprenol) 2.8e-06 ± 1e-07 M, concentration(N-Acetylmuramoyl-(N-epsilon-dansylpentapeptide)-pyrophosphoryl (R,S)-alpha-dihydroheptaprenol) 3e-06 to 3.2e-05 M, kcat/Km(N-Acetylmuramoyl-(N-epsilon-dansylpentapeptide)-pyrophosphoryl (R,S)-alpha-dihydroheptaprenol) 2.55e+05 ± 9.833e+04 M^-1 s^-1, kcat 0.7167 ± 0.1 s^-1